Caption: Wnt cloning scheme using WNT1 as an example. WNT1 cDNA was amplified by PCR using WNT1-specific “STOP” and “Non-STOP” primers. The PCR product was then transferred, using TOPO cloning, into the pENTR/D-TOPO Gateway Entry vector, and subsequently shuttled, using recombination, into the pcDNA3.2/V5-DEST Gateway Destination vector. The outcome of the cloning process is 4 WNT1 plasmids: 2 Entry vectors (WNT1 STOP and WNT1 Non-STOP) and 2 Destination vectors (WNT1 and WNT1-V5).
Paper: A uniform human Wnt expression library reveals a shared secretory pathway and unique signaling activities. Rani Najdi, et al. Differentiation. ;84(2):203-213. PMC4015730, Fig. 1
Pathway figure: Wnt cloning scheme using WNT1 as an example
